Type: inorganic

Targets:
1. K2P13.1 (channel blocker)
2. K2P16.1 [KCNK16] (channel blocker; human; PMID 11263999)
3. K2P18.1 (channel blocker)
4. K2P3.1 [KCNK3] (channel blocker; pIC50 0.3; human)
5. K2P4.1 [Kcnk4] (channel blocker; rat; PMID 7623282)
6. K2P6.1 [Kcnk6] (channel blocker; rat; PMID 10887187)
7. Kir1.1 [Kcnj1] (channel blocker, antagonist; pIC50 2.3-4.2; rat; PMID 7680431, 8997197)
8. Kir1.1 [KCNJ1] (channel blocker, antagonist; human; PMID 7929082)
9. Kir2.1 [Kcnj2] (channel blocker, antagonist; pKd 3.9-5.6; mouse; PMID 11454958)
10. Kir2.2 [Kcnj12] (gating inhibitor, antagonist; pKi 5.2; rat; PMID 9592090)
11. Kir2.2 [Kcnj12] (gating inhibitor, antagonist; mouse; PMID 8083233)
12. Kir2.3 [Kcnj4] (channel blocker, antagonist; pIC50 5.2; mouse; PMID 8013643, 7926018)
13. Kir2.3 [KCNJ4] (channel blocker, antagonist; pIC50 5.0; human; PMID 12032359, 8051145, 8034048)
14. Kir2.4 [Kcnj14] (channel blocker, antagonist; pKi 3.4-4.2; rat; PMID 9592090, 17347781)
15. Kir2.4 [KCNJ14] (channel blocker, antagonist; pKd 3.3; human; PMID 10942728)
16. Kir3.1 [Kcnj3] (channel blocker, antagonist; pIC50 4.7; rat; Kir3.1 expressed in Xenopus oocytes; PMID 8234283)
17. Kir3.1 [KCNJ3] (channel blocker, antagonist; human; PMID 8804710)
18. Kir3.1 [Kcnj3] (channel blocker, antagonist; rat; PMID 8234283)
19. Kir3.4 [Kcnj5] (channel blocker, antagonist; pEC50 3.3; rat; PMID 7877685)
20. Kir4.1 [Kcnj10] (channel blocker, antagonist; rat; PMID 10856114, 7608203, 12456399)
21. Kir4.2 [Kcnj15] (channel blocker, antagonist; mouse; Kir4.2 expressed in Xenopus oocytes; PMID 9882736)
22. Kir5.1 [Kcnj16] (channel blocker, antagonist; rat; Kir5.1 expressed with PSD-95; PMID 11988170)
23. Kir7.1 [KCNJ13] (channel blocker, antagonist; pKi 3.2; human; PMID 9620703, 9786970, 9738472, 11179389)
24. KNa1.2 [KCNT2] (channel blocker, inhibition; pIC50 3.0; human; PMID 14684870)
25. Kv12.1 [KCNH8] (channel blocker; pIC50 3.7; human; PMID 12890647)
26. Kv1.8 [KCNA10] (channel blocker; pIC50 2.3; human; PMID 10836990)
27. Kv2.1 [Kcnb1] (channel blocker; pKd 4.9; rat; PMID 8341271)
28. Kv2.1 [Kcnb1] (channel blocker; pKd 1.5; rat; PMID 8341271)

Ligand: Ba2+